Text mining of the figure suggests these Homo sapiens genes: ECM1, PTH, ROS1, RAC1, MTOR
Text mining of the figure suggests these Mus musculus genes: Ecm1, Pth, Ros1, Rac1, ras, Mtor

Caption: Normal glomerular filtration barrier and its alteration in diabetic kidney disease. A schematic of the normal glomerular filtration barrier, comprising the endothelial surface layer (ESL), glomerular basement membrane (GBM), and podocyte foot processes with slit diaphragm. The glomerular endothelium and fenestrae are covered by the glycocalyx, a meshwork of membrane-bound glycoproteins and proteoglycans. A diabetic kidney is characterized by a fenestrated area of endothelial cells with a reduced amount of glycocalyx, increased levels of reactive oxygen species and inflammatory cytokines, and altered interaction between glomerular endothelial cells and neighboring glomerular cells. Glomerular endothelial cells (GEC) generate reactive oxygen species (ROS), such as superoxide (O2−) or hydroxyl (•OH) and hydrogen peroxide (H2O2), via several endogenous pathways, including oxidative phosphorylation in mitochondria, NADPH oxidases, xanthine oxidase (XO), and uncoupled endothelial nitric oxide synthase (NOS). These ROS lead to GEC apoptosis, resulting from nuclear DNA dysfunction. High levels of extracellular glucose increase its uptake through the overexpression of glucose transporter 1, and stimulate transforming growth factor (TGF)-β1 signaling pathways in mesangial cells to induce the production of extracellular matrix proteins. The formation of oxidative radicals may inhibit Wnt/β-catenin signaling or stimulate Ras/Rac1 signaling, which induces the apoptosis of mesangial cells. The Akt/mTOR-mediated autophagy signaling pathway leads to mesangial cell proliferation and fibrosis. Angiopoietin-2–TGF-β1 signaling enhances the aggravation of podocyte hypertrophy under hyperglycemic conditions. The activation of Notch-1 signaling in podocytes causes vascular endothelial growth factor overexpression, nephrin underexpression, and apoptosis augmentation. The overexpression of the receptor activator of NF-κB in podocytes under hyperglycemic conditions increases glomerular oxidative stress and pro-inflammatory cytokine production (↑: up-regulation, ↓: down-regulation).
Paper: Immune Modulation by Myeloid-Derived Suppressor Cells in Diabetic Kidney Disease. Ching-Chuan Hsieh, et al. Int J Mol Sci. 2022 Nov;23(21):13263. PMC9655277, F1
Pathway figure: Immune Modulation by Myeloid-Derived Suppressor Cells in Diabetic Kidney Disease
